Curated chemical-gene interactions, Comparative Toxicogenomics Database
Organism: Homo sapiens

Interactions in context:
- the compound analog inhibits the reaction [3-(2-hydroxy-4-(1,1-dimethylheptyl)phenyl)-4-(3-hydroxypropyl)cyclohexanol binds to CNR2 protein] (PMID 21880487)
- the compound inhibits the reaction [3-(2-hydroxy-4-(1,1-dimethylheptyl)phenyl)-4-(3-hydroxypropyl)cyclohexanol binds to CNR2 protein] (PMID 21880487)

Compound: 3-(2-cyano-3-(trifluoromethyl)phenoxy)phenyl-4,4,4-trifluoro-1-butanesulfonate (MeSH C498148)
